# Odorant family 2
Organism: Homo sapiens
Source: GPCRdb, subfamily

Members (67):
1. OR2A1, OR2A12, OR2A14, OR2A2, OR2A25, OR2A4, OR2A5, OR2A7, OR2AE1, OR2AG1, OR2AG2, OR2AJ1, OR2AK2, OR2AP1, OR2AT4, OR2B11, OR2B2, OR2B3, OR2B6, OR2C1, OR2C3, OR2D2, OR2D3, OR2F1, OR2F2, OR2G2, OR2G3, OR2G6, OR2H1, OR2H2, OR2J1, OR2J2, OR2J3, OR2K2, OR2L13, OR2L2, OR2L3, OR2L5, OR2L8, OR2M2, OR2M3, OR2M4, OR2M5, OR2M7, OR2S2, OR2T1, OR2T10, OR2T11, OR2T12, OR2T2
2. OR2T27, OR2T29, OR2T3, OR2T33, OR2T34, OR2T35, OR2T4, OR2T5, OR2T6, OR2T7, OR2T8, OR2V1, OR2V2, OR2W1, OR2W3, OR2Y1, OR2Z1